BAAT: pathway-derived functional interactions
Reactome functional interaction network. Organism: Homo sapiens.

BAAT is functionally linked, without direction, to [same complex, shared input] PEX10, PEX12, PEX13, PEX14, PEX2, PEX5.